MNXR147317: acyl-CoA:cholesterol O-acyltransferase

Reaction: Cholesterol ester + CoA = cholesterol + Acyl-CoA
Not balanced or not checked.
Compounds:
- Cholesterol ester (MNXM1108466; keggC:C02530), C28H45O2*, charge 0, SMILES [*]C(=O)O[C@H]1CC[C@@]2(C)C(=CC[C@H]3[C@@H]4CC[C@H]([C@H](C)CCCC(C)C)[C@@]4(C)CC[C@@H]32)C1
- CoA (MNXM727276; chebi:57287), C21H32N7O16P3S, charge -4, SMILES CC(C)(COP(=O)([O-])OP(=O)([O-])OC[C@H]1O[C@@H](N2C=NC3=C2N=CN=C3N)[C@H](O)[C@@H]1OP(=O)([O-])[O-])[C@@H](O)C(=O)NCCC(=O)NCCS
- cholesterol (MNXM726122; chebi:16113), C27H46O, charge 0, SMILES CC(C)CCC[C@@H](C)[C@H]1CC[C@H]2[C@@H]3CC=C4C[C@@H](O)CC[C@]4(C)[C@H]3CC[C@]12C
- Acyl-CoA (MNXM729259; keggC:C00040), C22H35N7O17P3S*, charge 0, SMILES [*]C(=O)SCCNC(=O)CCNC(=O)[C@H](O)C(C)(C)COP(=O)(O)OP(=O)(O)OC[C@H]1O[C@@H](N2C=NC3=C2N=CN=C3N)[C@H](O)[C@@H]1OP(=O)(O)O
EC numbers: 2.3.1.26 (sterol O-acyltransferase)

The same reaction in each source database:
- KEGG R01461 (acyl-CoA:cholesterol O-acyltransferase): Acyl-CoA + Cholesterol <=> CoA + Cholesterol ester
